Organism: Staphylococcus carnosus (strain TM300)

Member: tRNA (guanine-N(7)-)-methyltransferase, gene trmB (Sca_1355), UniProt B9DN65, EC 2.1.1.33
  guanosine(46) in tRNA + S-adenosyl-L-methionine = N(7)-methylguanosine(46) in tRNA + S-adenosyl-L-homocysteine [RHEA:42708]
  Evidence for the pathway: by sequence model

Pathway: N(7)-methylguanine-tRNA biosynthesis (trna modification) in Staphylococcus carnosus (strain TM300).
